MNXR156531: Lipopolysaccharide with a short O-antigenconsisting of 15 repeat unitsgroup O:48 export

Reaction: Periplasmic lipopolysaccharide group O:48 with a short O antigen polysaccharide [side 1] = Periplasmic lipopolysaccharide group O:48 with a short O antigen polysaccharide [side 2]
Mass and charge balanced. Transport between compartments.
Compounds:
- Periplasmic lipopolysaccharide group O:48 with a short O antigen polysaccharide (MNXM1092145; biggM:LPS48_ST)

The same reaction in each source database:
- BiGG EX_LPS48_ST_e (Lipopolysaccharide with a short O-antigenconsisting of 15 repeat unitsgroup O:48 export): Periplasmic lipopolysaccharide group O:48 with a short O antigen polysaccharide [model boundary] = Periplasmic lipopolysaccharide group O:48 with a short O antigen polysaccharide [extracellular]
- BiGG LPS48TST (Lipopolysaccharide with a short O-antigen consisting of 15 repeat units group O:48 lpt translocase via ATP binding cassette): Periplasmic lipopolysaccharide group O:48 with a short O antigen polysaccharide [extracellular] = Periplasmic lipopolysaccharide group O:48 with a short O antigen polysaccharide [periplasm]
